Caption: Possible signaling pathway involved in the isomorellin-mediated inhibition of CCA cell migration and invasion. Isomorellin inhibits the FAK, PKC and p38 MAPK pathway, which in turn induces IκBα expression and inhibits the nuclear translocation of NF-κB/p65, thus resulting in downregulation of MMP-2, uPA and COX-2 expression in CCA. CCA, cholangiocarcinoma; FAK, focal adhesion kinase; PKC, protein kinase C; MAPK, mitogen-activated protein kinase; IκBα, NF-κB inhibitor α; NF-κB, nuclear factor κB; MMP-2, metalloproteinase-2; uPA, urokinase-type plasminogen activator; COX-2, cyclooxygenase-2.
Paper: Inhibitory effect of isomorellin on cholangiocarcinoma cells via suppression of NF-κB translocation, the phosphorylated p38 MAPK pathway and MMP-2 and uPA expression. Chariya Hahnvajanawong, et al. Exp Ther Med. 2021 Feb;21(2):151. PMC7792505, F6
Pathway figure: Possible signaling pathway involved in the isomorellin-mediated inhibition of CCA cell migration and invasion
